Neochlorogenic acid
KEGG compound C17147
Also called: trans-Neochlorogenic acid; Neochlorogenate

Properties
* Formula: C16H18O9
* Exact mass: 354.0951
* Mol weight: 354.31

Classification
* Phytochemical compounds > Phenylpropanoids > Monolignols > Caffeate derivatives

Cross-references
* CAS: 906-33-2
* PubChem: 96023599
* KNApSAcK: C00030807
* NIKKAJI: J443.985F
